One subsystem of Zhuang2011 - Ecoli FBA with membrane economics (BioModels MODEL1105030000), a genome-scale metabolic model of Escherichia coli: 42 reactions and 67 genes.

1. ATP synthase four protons for one ATP  periplasm, EC 3.6.3.14
   ADP [cytoplasm] + 4 H [periplasm] + Phosphate [cytoplasm] ⇌ ATP [cytoplasm] + H2O [cytoplasm] + 3 H [cytoplasm]
   Genes: ((atpF [b3736] and atpE [b3737] and atpB [b3738]) and (atpC [b3731] and atpD [b3732] and atpG [b3733] and atpA [b3734] and atpH [b3735])) or ((atpF [b3736] and atpE [b3737] and atpB [b3738]) and (atpC [b3731] and atpD [b3732] and atpG [b3733] and atpA [b3734] and atpH [b3735]) and atpI [b3739])

2. gamma butyrobetainyl CoA carnitine CoA transferase, EC 2.8.3.21
   gamma-butyrobetainyl-CoA + L-Carnitine ⇌ L-Carnitinyl-CoA + gamma-butyrobetaine  (cytoplasm)
   Genes: caiB [b0038]

3. carnitine CoA racemase, EC 5.1.1
   L-Carnitinyl-CoA ⇌ D-carnitinyl-CoA  (cytoplasm)
   Genes: caiD [b0036]

4. crotonobetainyl CoA carnitine CoA transferase, EC 2.8.3.21
   L-Carnitine + crotonobetainyl-CoA ⇌ L-Carnitinyl-CoA + crotonobetaine  (cytoplasm)
   Genes: caiB [b0038]

5. Carnityl CoA dehydratse, EC 4.2.1.149
   L-Carnitinyl-CoA ⇌ crotonobetainyl-CoA + H2O  (cytoplasm)
   Genes: caiD [b0036]

6. Crotonobetaine CoA Ligase
   ATP + Coenzyme-A + crotonobetaine → ADP + crotonobetainyl-CoA + Phosphate  (cytoplasm)
   Genes: caiC [b0037]

7. Carnitine CoA Ligase
   ATP + Coenzyme-A + L-Carnitine → ADP + L-Carnitinyl-CoA + Phosphate  (cytoplasm)
   Genes: caiC [b0037]

8. D Carnitine CoA Ligase
   ATP + Coenzyme-A + D-Carnitine → ADP + D-carnitinyl-CoA + Phosphate  (cytoplasm)
   Genes: caiC [b0037]

9. glycerol 3 phosphate dehydrogenase ubiquinone 8
   Glycerol-3-phosphate + Ubiquinone-8 → Dihydroxyacetone-phosphate + Ubiquinol-8  (cytoplasm)
   Genes: (glpA [b2241] and glpB [b2242] and glpC [b2243]) or glpD [b3426]

10. Glucose dehydrogenase ubiquinone 8 as acceptor  periplasm
   D-Glucose [periplasm] + H2O [periplasm] + Ubiquinone-8 [cytoplasm] → D-Gluconate [periplasm] + H [periplasm] + Ubiquinol-8 [cytoplasm]
   Genes: yliI [b0837] or gcd [b0124]

11. hydrogenase ubiquinone 8 2 protons  periplasm
   H2 [cytoplasm] + 2 H [cytoplasm] + Ubiquinone-8 [cytoplasm] → 2 H [periplasm] + Ubiquinol-8 [cytoplasm]
   Genes: (hyaA [b0972] and hyaB [b0973] and hyaC [b0974]) or (hybC [b2994] and hybO [b2997]) or (hycG [b2719] and hycF [b2720] and hycE [b2721] and hycD [b2722] and hycC [b2723] and hycB [b2724])

12. D lactate dehydrogenase
   D-Lactate + Ubiquinone-8 → Pyruvate + Ubiquinol-8  (cytoplasm)
   Genes: dld [b2133]

13. pyruvate oxidase
   H2O + Pyruvate + Ubiquinone-8 → Acetate + CO2 + Ubiquinol-8  (cytoplasm)
   Genes: poxB [b0871]

14. L Lactate dehydrogenase ubiquinone, EC 1.1.2.3
   L-Lactate + Ubiquinone-8 → Pyruvate + Ubiquinol-8  (cytoplasm)
   Genes: lldD [b3605]

15. Nitrate reductase Ubiquinol 8  periplasm
   2 H [cytoplasm] + Nitrate [cytoplasm] + Ubiquinol-8 [cytoplasm] → H2O [cytoplasm] + 2 H [periplasm] + Nitrite [cytoplasm] + Ubiquinone-8 [cytoplasm]
   Genes: (narV [b1465] and narW [b1466] and narY [b1467] and narZ [b1468]) or (narG [b1224] and narH [b1225] and narJ [b1226] and narI [b1227])

16. nitrite Reductase NADH, EC 1.7.1.15, 1.7.1.4
   5 H + 3 Nicotinamide-adenine-dinucleotide--reduced + Nitrite → 2 H2O + 3 Nicotinamide-adenine-dinucleotide + Ammonium  (cytoplasm)
   Genes: nirB [b3365] and nirD [b3366]

17. NAD transhydrogenase, EC 1.6.1.1, 1.6.1.2, 1.6.1.3
   Nicotinamide-adenine-dinucleotide + Nicotinamide-adenine-dinucleotide-phosphate--reduced → Nicotinamide-adenine-dinucleotide--reduced + Nicotinamide-adenine-dinucleotide-phosphate  (cytoplasm)
   Genes: sthA [b3962] or (pntB [b1602] and pntA [b1603])

18. NADH dehydrogenase menaquinone 8 0 protons
   H + Menaquinone-8 + Nicotinamide-adenine-dinucleotide--reduced → Menaquinol-8 + Nicotinamide-adenine-dinucleotide  (cytoplasm)
   Genes: ndh [b1109]

19. Dimethyl sulfoxide reductase Menaquinol 8
   Dimethyl-sulfoxide + Menaquinol-8 → Dimethyl-sulfide + H2O + Menaquinone-8  (cytoplasm)
   Genes: (ynfE [b1587] and ynfF [b1588] and ynfG [b1589] and ynfH [b1590]) or (dmsA [b0894] and dmsB [b0895] and dmsC [b0896])

20. glycerol 3 phosphate dehydrogenase menaquinone 8
   Glycerol-3-phosphate + Menaquinone-8 → Dihydroxyacetone-phosphate + Menaquinol-8  (cytoplasm)
   Genes: glpA [b2241] and glpB [b2242] and glpC [b2243]

21. Dimethyl sulfoxide reductase Menaquinol 8  periplasm
   Dimethyl-sulfoxide [periplasm] + Menaquinol-8 [cytoplasm] → Dimethyl-sulfide [periplasm] + H2O [periplasm] + Menaquinone-8 [cytoplasm]
   Genes: torZ [b1872] and torY [b1873]

22. Hydrogenase menaquinone8 2 protons  periplasm
   H2 [cytoplasm] + 2 H [cytoplasm] + Menaquinone-8 [cytoplasm] → 2 H [periplasm] + Menaquinol-8 [cytoplasm]
   Genes: (hyaA [b0972] and hyaB [b0973] and hyaC [b0974]) or (hybC [b2994] and hybO [b2997])

23. Nitrate reductase Menaquinol 8  periplasm
   2 H [cytoplasm] + Menaquinol-8 [cytoplasm] + Nitrate [cytoplasm] → H2O [cytoplasm] + 2 H [periplasm] + Menaquinone-8 [cytoplasm] + Nitrite [cytoplasm]
   Genes: (narV [b1465] and narW [b1466] and narY [b1467] and narZ [b1468]) or (narG [b1224] and narH [b1225] and narJ [b1226] and narI [b1227])

24. L Lactate dehydrogenase menaquinone, EC 1.1.2.3
   L-Lactate + Menaquinone-8 → Menaquinol-8 + Pyruvate  (cytoplasm)
   Genes: lldD [b3605]

25. quinol monooxygenase menaquinol 8
   Menaquinol-8 + 2 O2 → 2 H + Menaquinone-8 + 2 Superoxide-anion  (cytoplasm)
   Genes: ygiN [b3029]

26. NADPH Quinone Reductase Menaquinone 8
   H + Menaquinone-8 + Nicotinamide-adenine-dinucleotide-phosphate--reduced → Menaquinol-8 + Nicotinamide-adenine-dinucleotide-phosphate  (cytoplasm)
   Genes: mdaB [b3028]

27. Trimethylamine N oxide reductase menaquinol 8
   H + Menaquinol-8 + Trimethylamine-N-oxide → H2O + Menaquinone-8 + trimethylamine  (cytoplasm)
   Genes: (ynfE [b1587] and ynfF [b1588] and ynfG [b1589] and ynfH [b1590]) or (dmsA [b0894] and dmsB [b0895] and dmsC [b0896])

28. Trimethylamine N oxide reductase menaquinol 8  periplasm
   H [periplasm] + Menaquinol-8 [cytoplasm] + Trimethylamine-N-oxide [periplasm] → H2O [periplasm] + Menaquinone-8 [cytoplasm] + trimethylamine [periplasm]
   Genes: (torZ [b1872] and torY [b1873]) or (torC [b0996] and torA [b0997])

29. NAD P transhydrogenase periplasm, EC 1.6.1.1
   2 H [periplasm] + Nicotinamide-adenine-dinucleotide--reduced [cytoplasm] + Nicotinamide-adenine-dinucleotide-phosphate [cytoplasm] → 2 H [cytoplasm] + Nicotinamide-adenine-dinucleotide [cytoplasm] + Nicotinamide-adenine-dinucleotide-phosphate--reduced [cytoplasm]
   Genes: pntB [b1602] and pntA [b1603]

30. NADPH Quinone Reductase Ubiquinone 8
   H + Nicotinamide-adenine-dinucleotide-phosphate--reduced + Ubiquinone-8 → Nicotinamide-adenine-dinucleotide-phosphate + Ubiquinol-8  (cytoplasm)
   Genes: mdaB [b3028]

31. NADPH Quinone Reductase 2 Demethylmenaquinone 8
   2-Demethylmenaquinone-8 + H + Nicotinamide-adenine-dinucleotide-phosphate--reduced → 2-Demethylmenaquinol-8 + Nicotinamide-adenine-dinucleotide-phosphate  (cytoplasm)
   Genes: mdaB [b3028]

32. Dimethyl sulfoxide reductase Demethylmenaquinol 8
   2-Demethylmenaquinol-8 + Dimethyl-sulfoxide → 2-Demethylmenaquinone-8 + Dimethyl-sulfide + H2O  (cytoplasm)
   Genes: dmsA [b0894] and dmsB [b0895] and dmsC [b0896]

33. glycerol 3 phosphate dehydrogenase demethylmenaquinone 8, EC 1.1.99.5
   2-Demethylmenaquinone-8 + Glycerol-3-phosphate → 2-Demethylmenaquinol-8 + Dihydroxyacetone-phosphate  (cytoplasm)
   Genes: glpA [b2241] and glpB [b2242] and glpC [b2243]

34. Dimethyl sulfoxide reductase Demethylmenaquinol 8  periplasm
   2-Demethylmenaquinol-8 [cytoplasm] + Dimethyl-sulfoxide [periplasm] → 2-Demethylmenaquinone-8 [cytoplasm] + Dimethyl-sulfide [periplasm] + H2O [periplasm]
   Genes: torZ [b1872] and torY [b1873]

35. Hydrogenase Demethylmenaquinone 8 2 protons  periplasm, EC 1.18.99.1
   2-Demethylmenaquinone-8 [cytoplasm] + H2 [cytoplasm] + 2 H [cytoplasm] → 2-Demethylmenaquinol-8 [cytoplasm] + 2 H [periplasm]
   Genes: (hyaA [b0972] and hyaB [b0973] and hyaC [b0974]) or (hybC [b2994] and hybO [b2997])

36. Trimethylamine N oxide reductase demethylmenaquinol 8
   2-Demethylmenaquinol-8 + H + Trimethylamine-N-oxide → 2-Demethylmenaquinone-8 + H2O + trimethylamine  (cytoplasm)
   Genes: dmsA [b0894] and dmsB [b0895] and dmsC [b0896]

37. Trimethylamine N oxide reductase demethylmenaquinol 8  periplasm
   2-Demethylmenaquinol-8 [cytoplasm] + H [periplasm] + Trimethylamine-N-oxide [periplasm] → 2-Demethylmenaquinone-8 [cytoplasm] + H2O [periplasm] + trimethylamine [periplasm]
   Genes: (torZ [b1872] and torY [b1873]) or (torC [b0996] and torA [b0997])

38. thioredoxin reductase NADPH, EC 1.6.4.5, 1.8.1.9
   H + Nicotinamide-adenine-dinucleotide-phosphate--reduced + Oxidized-thioredoxin → Nicotinamide-adenine-dinucleotide-phosphate + Reduced-thioredoxin  (cytoplasm)
   Genes: (trxA [b3781] and (trxB [b0888] and trxB [b0888])) or trxC [b2582]

39. polyphosphate kinase
   ATP + Diphosphate ⇌ ADP + Inorganic-triphosphate  (cytoplasm)
   Genes: ppk [b2501]

40. polyphosphate kinase
   ATP + Phosphate ⇌ ADP + Diphosphate  (cytoplasm)
   Genes: ppk [b2501]

41. quinol monooxygenase Ubiquinol 8
   2 O2 + Ubiquinol-8 → 2 H + 2 Superoxide-anion + Ubiquinone-8  (cytoplasm)
   Genes: ygiN [b3029]

42. succinate dehydrogenase irreversible
   Ubiquinone-8 + Succinate → Fumarate + Ubiquinol-8  (cytoplasm)
   Genes: sdhC [b0721] and sdhD [b0722] and sdhA [b0723] and sdhB [b0724]

Genes: atpF, atpE, atpB, atpC, atpD, atpG, atpA, atpH, atpI, caiB, caiC, caiD, ynfE, ynfF, ynfG, ynfH, dmsA, dmsB, dmsC, torZ, torY, glpA, glpB, glpC, glpD, yliI, gcd, hyaA, hyaB, hyaC, hybC, hybO, hycG, hycF, hycE, hycD, hycC, hycB, dld, lldD, ndh, mdaB, sthA, pntB, pntA, narV, narW, narY, narZ, narG, narH, narJ, narI, nirB, nirD, poxB, ppk, ygiN, sdhC, sdhD, sdhA, sdhB, torC, torA, trxA, trxB, trxC

Subsystem: Oxidative Phosphorylation